(S)-methylmalonyl-CoA hydrolase
KEGG reaction R02764

Equation:
(S)-Methylmalonyl-CoA + H2O <=> Methylmalonate + CoA

Compounds:
- H2O (C00001, H2O)
- CoA (C00010, C21H36N7O16P3S)
- (S)-Methylmalonyl-CoA (C00683, C25H40N7O19P3S)
- Methylmalonate (C02170, C4H6O4)

Substrate-product pairs:
- CoA / (S)-Methylmalonyl-CoA (RC00004)
- (S)-Methylmalonyl-CoA / Methylmalonate (RC00137)

Pathways:
- Valine, leucine and isoleucine degradation (map00280)
- Propanoate metabolism (map00640)
- Metabolic pathways (map01100)

Enzymes:
- (S)-methylmalonyl-CoA hydrolase (EC 3.1.2.17)

Cross-references:
- RHEA: 17348
